CMP phosphorylation

Organism: Arabidopsis thaliana
Source: AraCyc PMN 17

Reaction steps:
1. ATP + CMP <=> ADP + CDP (EC 2.7.4.14, 2.7.4.25; RXN-11832)
   enzyme: cytidylate kinase, encoded by AT5G26667; evidence: PMID 9576794, 9784243. Note: The cDNA encoding a UMP/CMP kinase catalyzing the phosphorylation of uridine-5'-monophosphate (UMP) to form uridine-5'-diphosphate (UDP) was isolated from Arabidopsis thaliana. The enzyme expressed a comparable activity towards cytidine-5'-monophosphate (CMP) to form the corresponding diphosphate (CDP) and was therefore named UMP/CMP kinase. The data obtained fit a random Bi-Bi reaction mechanism. The molecular function was confirmed twofold, first by functional complementation of a UMP/CMP kinase deficient yeast mutant and second by characterization of the recombinant protein expressed in and purified from E. coli [PMID 9576794]. Site-directed mutagenesis demonstrated the importance of the characteristic glycine-rich sequence GGPG(S/A)GK for ATP binding and enzyme catalysis [PMID 9784243].
   enzyme: UMP/CMP kinase, encoded by AT3G60180, AT4G25280, AT3G60961
2. ATP + CDP => ADP + CTP (EC 2.7.4.6; CDPKIN-RXN)
   enzyme: CDP kinase, encoded by AT4G09320.1
   enzyme: nucleoside-diphosphate kinase, encoded by AT5G63310; evidence: PMID 15465053, 15561724, 12506203, 15927941. Note: The cDNA encoding nucleoside diphosphate kinase 2 (AtNDK-2) was identified from Arabidopsis thaliana and recombinant expressed in E. coli. The molecular function of catalyzing the exchange transfer of a γ-phosphoryl group from a nucleoside triphosphate to a nucleoside diphosphate was confirmed with purified recombinant protein and the structure and mode of action demonstrated in the crystallized protein [PMID 15465053]. AtNDK-2 has been shown to be involved in the phytochrome mediated growth and developmental processes by interacting with the C-terminal domain of phytochrome A (PhyA) [PMID 15561724]. In addition AtNDK-2 takes part in cellular redox regulation by interacting with activated mitogen-activated protein kinases (MAPKs) conferring tolerance to environmental stresses such as reactive oxygen species (ROS) accumulation [PMID 12506203]. Furthermore, AtNDK-2 has been reported to be involved in auxin-regulated processes, particularly through the mediation of polar auxin transport [PMID 15927941].

Genes (10): PYR6, AT3G60180, AT4G25280, AT3G60961, NDPK1, NDPK2, AT4G23900, AT1G17410, AT4G23895, NDPK3

Identifier: PWY-7205
Pathway class: Pyrimidine Nucleotide Salvage
Part of: superpathway of pyrimidine ribonucleosides salvage
References: PMID 19563437, 21828290

Summary:
Supporting evidence for this pathway in Arabidopsis thaliana col: This pathway is on the list of Accept-If-Predicted Pathways (AIPP) generated for the COMET project, which includes pathways that are present widely throughout the plant kingdom. The AIPP list contains pathways that are automatically accepted if they are predicted for any plant species database. However, AIPP pathways are not automatically imported into databases if they are not predicted by the Pathologic program. Summary from MetaCyc: General Background The essential ribonucleoside triphosphates (UTP and CTP) can be synthesized either de novo (see superpathway of pyrimidine ribonucleotides de novo biosynthesis) or by utilizing free pyrimidine bases (uracil and cytosine) or their nucleosides (uridine and cytidine) by importing them from the environment. Both free bases and nucleosides can be imported into the cell by specialized transporters [PMID 8982282, 22616996, 22857534]. On the other hand, nucleotides (which are phosphorylated) can not be imported due to their negative charge, and thus can not be salvaged from the environment. Salvage is very important for many type of organisms and cells. Studies with the plant Arabidopsis thaliana showed that uracil salvage is necessary for early development [PMID 19563437] and that uridine salvage plays a crucial role in photoassimilate allocation and partioning [PMID 21828290]. The inability to salvage uracil caused a light-dependent dramatic pale-green to albino phenotype, dwarfism and the inability to produce viable progeny in loss-of-function mutants [PMID 19563437]. In mammals it is generally accepted that only the liver and kidney maintain de novo pyrimidine and purine synthesis, and supply other tissues and organs, including the brain, with pyrimidine nucleosides (mainly uridine) and purine nucleosides and bases for nucleotide synthesis [PMID 11782482, 15772079, 16769123]. Any of the pyrimidine bases and pyrimidine nucleosides can in theory serve as a total source of pyrimidine for ribonucleoside triphosphates biosynthesis (and subsequently for deoxyribonucleoside triphosphates synthesis). It is well documented that yeast prefer to salvage nucleobases, while animals prefer the salvage of nucleosides. About This Pathway CTP is one of the building blocks of RNA. It is synthesized de novo from UTP (see UTP and CTP de novo biosynthesis). However, when CMP is available via salvage of cytidine nucleosides, it can be phosphorylated to CTP by the action of two kinases. The first phosphorylation, from CMP to CDP, is catalyzed in prokaryotes by a dedicated (d)CMP kinase (EC 2.7.4.25) and in eukaryotes by the bifunctional UMP/CMP kinase (EC 2.7.4.14). The second phophorylation, from CDP to CTP, is catalyzed in all organisms by the broad-substrate range nucleoside diphosphate kinase (EC 2.7.4.6).
